Automatic matches of the figure's words to Homo sapiens gene names (unchecked): GSK3B, CDK5, CTNNB1

Caption: Model illustrating the signaling pathways activated by optimal DA and hyperdopamine. A, under normal conditions, optimal DA through activation of D1-coupled Gs/olf protein activates the classic AC/cAMP/PKA/DARPP-32 pathway, which reduces the activity of protein phosphatase 1 (PP1). In addition, phosphorylation of DARPP-32 by Cdk5 causes inhibition of PKA, inactivation of protein phosphatase 2A (PP2A), and decreased dephosphorylation of DARPP-32. Inhibition of PKA also results in decreased phosphorylation of DARPP-32 and, therefore, inactivation of PP1. Inhibition of PKA and activation of PP1 synergistically regulate the phosphorylation of various substrates, such as AMPA and NMDA receptors, and thus induce long-term plasticity and enhance cognitive functions. B, under hyperdopaminergic conditions, however, the signaling pathways activated by DA are much more complicated. On the one hand, by sequentially activating DA D1 receptors, PKA and PP2A reduce the level of DARPP-32. Dephosphorylation of DARPP-32 by PP-2A removes the inhibition of PKA. Activation of PKA also results in increased phosphorylation of DARPP-32 and inhibition of PP1. Activation of PKA and inhibition of PP1 synergistically increase the phosphorylation of various substrates such as glutamate receptors. On the other hand, emerging evidence indicates that a high concentration of DA likely activates D2 receptors more than it does D1 receptors. Under hyperdopaminergic conditions, Akt/GSK-3β signaling cascade critically mediates DA actions via D2-like receptors. This cAMP-independent signaling pathway involves β-arrestin and PP2A in the upstream and regulation of glutamate receptors and synaptic plasticity in the downstream. Consequently, increase of GSK-3β activity would cause a cognitive deficit. In the striatum, it has also been reported that under a high concentration of DA, the D1/D2 heterooligomer couples to Gq/11 or Gβγ to activate the phospholipase C/IP3/PP2B pathway and to regulate synaptic functions.
Paper: GSK-3β Activity and Hyperdopamine-dependent Behaviors. Yan-Chun Li, et al. Neurosci Biobehav Rev. ;35(3):645-654. PMC2997336, F1
Pathway figure: Model illustrating the signaling pathways activated by optimal DA and hyperdopamine
